Methylcholanthrene
Poecilia vivipara, Comparative Toxicogenomics Database, MeSH D008748

Methylcholanthrene results in increased expression of mRNA:
- CYP1A, CYP1B1, CYP1C1 (PMID 22940225)
